Organism: Homo sapiens
Source: DisGeNet, disease

Members (38):
CCDC39, CCDC40, CCDC65, CCNO, CFAP298, DNAAF1, DNAAF11, DNAAF19, DNAAF2, DNAAF3, DNAAF4, DNAAF5, DNAAF6, DNAH1, DNAH11, DNAH5, DNAI1, DNAI2, DNAJB13, DNAL1, DRC1, GAS8, HYDIN, MCIDAS, NME8, ODAD1, ODAD2, ODAD3, ODAD4, OFD1, RPGR, RSPH1, RSPH3, RSPH4A, RSPH9, SPAG1, STK36, ZMYND10

Category: Polynesian Bronchiectasis